MNXR184236: reaction in the MetaNetX namespace

Reaction: UDP = UDP-alpha-D-glucuronate + XylGlcAXylRbo5Px2GalNAcGlucNAcMan6PR
Not balanced or not checked.
Compounds:
- UDP (MNXM1102128; chebi:58223), C9H11N2O12P2, charge -3, SMILES O=C1C=CN([C@@H]2O[C@H](COP(=O)([O-])OP(=O)([O-])[O-])[C@@H](O)[C@H]2O)C(=O)N1
- UDP-alpha-D-glucuronate (MNXM1104890; chebi:58052), C15H19N2O18P2, charge -3, SMILES O=C1C=CN([C@@H]2O[C@H](COP(=O)([O-])OP(=O)([O-])O[C@H]3O[C@H](C(=O)[O-])[C@@H](O)[C@H](O)[C@H]3O)[C@@H](O)[C@H]2O)C(=O)N1
- XylGlcAXylRbo5Px2GalNAcGlucNAcMan6PR (MNXM744364; seedM:cpd37138), C51H83N3O48P3*3, charge -4, SMILES [*][NH2+][C@H](C([*])=O)[C@H]([*])O[C@H]1O[C@H](COP(=O)([O-])[O-])[C@@H](O[C@@H]2O[C@H](CO)[C@@H](O)[C@H](O[C@@H]3O[C@H](CO)[C@H](O)[C@H](OP(=O)([O-])OC[C@@H](O)[C@@H](O)[C@@H](O)COP(=O)([O-])OC[C@@H](O[C@@H]4OC[C@@H](O[C@@H]5O[C@H](C(=O)[O-])[C@@H](O)[C@H](O[C@H]6OC[C@@H](O)[C@H](O)[C@H]6O)[C@H]5O)[C@H](O)[C@H]4O)[C@@H](O)[C@@H](O)CO)[C@H]3NC(C)=O)[C@H]2NC(C)=O)[C@H](O)[C@@H]1O

The same reaction in each source database:
- ModelSEED rxn41757: UDPglucuronate + XylGlcAXylRbo5Px2GalNAcGlucNAcMan6PR = UDP + H+
